Organism: Bos taurus
Type: enzyme
General function: Carbohydrate transport and metabolism
Specific function: Facilitative glucose transporter that can also mediate the uptake of various other monosaccharides across the cell membrane. Mediates the uptake of glucose, 2-deoxyglucose, galactose, mannose, xylose and fucose, and probably also dehydroascorbate. Does not mediate fructose transport.

Associated metabolites
D-Glucose; Sucrose

Protein: Solute carrier family 2, facilitated glucose transporter member 3 (gene SLC2A3, UniProt P58352, BMDBP02056)